YDR514C (SGD:S000002922)
GO-CAM causal activity model. Organism: Saccharomyces cerevisiae S288C.

Annotated activities:
- YDR514C has no recorded biological process [no data found: GO_REF:0000015]
- YDR514C has no recorded molecular function [no data found: GO_REF:0000015]
Other statements:
- YDR514C (located in mitochondrion) [direct assay: PMID 21777356]
- YDR514C (located in nucleus) [high throughput direct assay: PMID 14562095]